Carbonyl Cyanide p-Trifluoromethoxyphenylhydrazone
Rattus norvegicus, Comparative Toxicogenomics Database, MeSH D002259

Carbonyl Cyanide p-Trifluoromethoxyphenylhydrazone results in decreased expression of mRNA:
- Mmgt2, Nipa1 (PMID 27157538)
- Icam1 (PMID 17416599)

Carbonyl Cyanide p-Trifluoromethoxyphenylhydrazone results in increased expression of mRNA:
- Slc41a2 (PMID 27157538)

Interactions in context:
- [Egtazic Acid co-treated with Carbonyl Cyanide p-Trifluoromethoxyphenylhydrazone] inhibits the reaction [AGT protein results in increased abundance of Reactive Oxygen Species] (PMID 18854758)
- Carbonyl Cyanide p-Trifluoromethoxyphenylhydrazone inhibits the reaction [SLC18A2 protein results in increased uptake of Serotonin] (PMID 1438304)

Effects on cell and tissue processes:
- 4-chloro-N-((4-(1,1-dimethylethyl)phenyl)methyl)-3-ethyl-1-methyl-1H-pyrazole-5-carboxamide inhibits the reaction [Carbonyl Cyanide p-Trifluoromethoxyphenylhydrazone results in increased aerobic respiration], in Dopaminergic Neurons, Cell Line (PMID 26141520)
- Carbonyl Cyanide p-Trifluoromethoxyphenylhydrazone results in increased aerobic respiration, in Dopaminergic Neurons, Cell Line (PMID 26141520)
- pyridaben inhibits the reaction [Carbonyl Cyanide p-Trifluoromethoxyphenylhydrazone results in increased aerobic respiration], in Dopaminergic Neurons, Cell Line (PMID 26141520)
- BCL2 protein inhibits the reaction [Carbonyl Cyanide p-Trifluoromethoxyphenylhydrazone results in increased apoptotic process], in PC12 Cells (PMID 10434055)
- Carbonyl Cyanide p-Trifluoromethoxyphenylhydrazone results in increased apoptotic process, in PC12 Cells (PMID 10434055)
- Carbonyl Cyanide p-Trifluoromethoxyphenylhydrazone results in increased cellular respiration, in Liver, Mitochondria (PMID 28478158)
- Triclosan inhibits the reaction [Carbonyl Cyanide p-Trifluoromethoxyphenylhydrazone results in increased cellular respiration], in Liver, Mitochondria (PMID 28478158)
- Carbonyl Cyanide p-Trifluoromethoxyphenylhydrazone inhibits the reaction [Oxygen deficiency results in increased lipid catabolic process], in Astrocytes, Mitochondria, Cells, Cultured (PMID 26203141)
- Carbonyl Cyanide p-Trifluoromethoxyphenylhydrazone inhibits the reaction [Oxygen deficiency results in increased reactive oxygen species biosynthetic process], in Astrocytes, Mitochondria, Cells, Cultured (PMID 26203141)
- BCL2 protein affects the reaction [Carbonyl Cyanide p-Trifluoromethoxyphenylhydrazone affects regulation of membrane potential], in PC12 Cells (PMID 10434055)
- Carbonyl Cyanide p-Trifluoromethoxyphenylhydrazone affects regulation of membrane potential, in PC12 Cells (PMID 10434055)
- Carbonyl Cyanide p-Trifluoromethoxyphenylhydrazone affects regulation of mitochondrial membrane potential, in Cerebral Cortex (PMID 27647473)
- Carbonyl Cyanide p-Trifluoromethoxyphenylhydrazone affects regulation of mitochondrial membrane potential, in Hippocampus (PMID 27647473)
- Carbonyl Cyanide p-Trifluoromethoxyphenylhydrazone affects regulation of mitochondrial membrane potential, in Neostriatum (PMID 27647473)
- Carbonyl Cyanide p-Trifluoromethoxyphenylhydrazone affects regulation of mitochondrial membrane potential, in Mesencephalon, Dopaminergic Neurons, Cell Line, Transformed, Mitochondria (PMID 34044035)
